Organism: Homo sapiens

Regulation collected from pathway and interaction resources:
1. SUMF1 (Formylglycine-generating enzyme) activates [this gene product] [HINT, Wang; PMID 16368756, 17452787, 33961781]
2. ACP5 (Tartrate-resistant acid phosphatase type 5) acts on [this gene product] [DEPOD; PMID 8706666]
3. BMPR2 (Bone morphogenetic protein receptor type-2) acts on [this gene product] [HPRD, PhosphoPoint; PMID 15188402]
4. FOXP3 (Forkhead box protein P3) regulates transcription of [this gene product] [HTRIdb; PMID 20554955]
5. Small molecules without a cited paper, each acts on [this gene product]: 4212 [CancerDrugsDB]
6. Binding partners, no direction known: [this gene product] [HPRD, Lit-BM-17; PMID 9521684]; TRIP13 [HINT, InnateDB, IntAct; PMID 25910212, 26871637, 25416956, 21516116, 32296183]

Intercellular roles and location: ecm, extracellular, intracellular

Target: ARSA
Identifier: P15289
Protein name: Arylsulfatase A